Relations of Homo sapiens LOXL1-AS1 in Comparative Toxicogenomics Database, through Pathway Commons

LOXL1-AS1 is affected by acrylamide [PMID 32763439]; aristolochic acid A [PMID 33212167]; doxorubicin [PMID 29803840]; entinostat [PMID 27188386]; fulvestrant [PMID 31601247]; methylmercury chloride [PMID 28001369]; sodium arsenite [PMID 34032870]; thimerosal [PMID 27188386]; valproic acid [PMID 24383497, 25192806, 25979313, 27188386]; vorinostat [PMID 27188386].